Type: protein
Organism: Homo sapiens

Targets:
1. [this protein] up-regulates DICER1 by binding. PMID 16142218
2. [this protein] is a component of RISC(DICER1/AGO2/[this protein]) (complex). PMID 16142218

Regulator: TARBP2
Identifier: Q15633
Protein name: RISC-loading complex subunit TARBP2